LANCL3 (Homo sapiens): relations recorded in Comparative Toxicogenomics Database

LANCL3 is affected by (+)-catechin [PMID 24763279]; Lactic Acid [PMID 30851411]; aflatoxin B1 [PMID 27153756]; benzo[a]pyrene [PMID 20064835, 27901495]; diazinon [PMID 22964155]; gallic acid [PMID 34408198]; iron dichloride [PMID 35984750]; sulforaphane [PMID 31838189]; valproic acid [PMID 23179753].